Relations of Homo sapiens CLTB in Comparative Toxicogenomics Database, through Pathway Commons
Gene-to-gene relations here were derived automatically, often by joining two papers through a shared chemical. They need not mean that one gene acts on the other.

CLTB has its expression controlled by FGF2 [PMID 37664457]; NOG [PMID 27188386].
CLTB has its state changed by AQP7 [PMID 11972053, 32406909]; AQP9 [PMID 11972053, 19341753, 32406909]; AS3MT [PMID 28537708, 32406909]; CTSL [PMID 23968587, 32406909]; GSTO1 [PMID 16930657, 32406909]; OGA; PNP [PMID 12928150, 19248796, 32406909]; SLCO1B1 [PMID 16479312, 32406909].
CLTB is affected by 17beta-estradiol [PMID 14699072]; 4,4'-sulfonyldiphenol [PMID 34186270]; Arsenic Trioxide [PMID 17258074]; N(alpha)-methyl-L-tryptophan [PMID 31054353]; Selenium [PMID 19244175]; Vitamin E [PMID 19244175]; aflatoxin B1 [PMID 27153756]; all-trans-retinoic acid [PMID 15498508, 16054129]; aristolochic acid A [PMID 33212167]; arsenite(3-) [PMID 32406909]; azoxystrobin [PMID 33512557]; benzo[a]pyrene [PMID 20106945, 21632981, 27901495]; bis(2-ethylhexyl) phthalate [PMID 31163220]; bisphenol A [PMID 29275510, 33221593, 34186270, 37567409]; bisphenol F [PMID 34186270]; butanal [PMID 26079696]; cobalt dichloride [PMID 19376846, 24386269]; cocaine [PMID 12629581, 15009677]; copper(II) sulfate [PMID 19549813]; cyclosporin A [PMID 25562108, 27989131]; dorsomorphin [PMID 27188386]; doxorubicin [PMID 29385562, 29803840]; enzyme inhibitor [PMID 23301498]; ivermectin [PMID 32959892]; methotrexate [PMID 21678067].
CLTB is affected by methyl methanesulfonate [PMID 23649840]; nickel sulfate [PMID 16780908, 18651567]; picoxystrobin [PMID 33512557]; quercetin [PMID 21632981]; raloxifene hydrochloride [PMID 14699072]; tamibarotene [PMID 15498508]; tamoxifen [PMID 14699072]; valproic acid [PMID 17292431, 19136453, 23179753, 25979313, 26272509, 27188386 and 1 more].
CLTB is in a complex with G3BP1.